Relations between molecules in a Homo sapiens pathway from HumanCyc.
These relations were computed from reaction records, so a cited paper may support only one of the underlying steps.

ALDH9A1 catalyses a step that precedes the step catalysed by BBOX1 [PMID 2925663, 6497835, 8645224, 8786138, 9753662, 10702312 and 2 more].
SHMT1 catalyses a step that precedes the step catalysed by ALDH9A1 [PMID 627563, 2925663, 3110140, 6795186, 8645224, 8786138 and 3 more].
TMLHE catalyses a step that precedes the step catalysed by SHMT1 [PMID 627563, 11431483, 11802770].
4-(trimethylammonio)butanoate is consumed under control of BBOX1 [PMID 6497835, 9753662, 20599753, 21439360].
2-oxoglutarate(2-) is consumed under control of BBOX1 [PMID 6497835, 9753662, 20599753]; TMLHE [PMID 627563, 11431483, 11802770, 15754339].
4-trimethylammoniobutanal is consumed under control of ALDH9A1 [PMID 2925663, 8645224, 8786138, 10702312, 30914451].
3-hydroxy-N(6),N(6),N(6)-trimethyl-L-lysine zwitterion is consumed under control of SHMT1 [PMID 627563].
N(6),N(6),N(6)-trimethyl-L-lysine zwitterion is consumed under control of TMLHE [PMID 11431483, 15754339].
4-(trimethylammonio)butanoate is used to produce (R)-carnitine [PMID 9753662]; succinate(2-) [PMID 6497835, 9753662, 20599753].
2-oxoglutarate(2-) is used to produce (R)-carnitine [PMID 9753662]; succinate(2-) [PMID 164442, 194596, 214345, 627563, 687595, 1323838 and 177 more]; 3-hydroxy-N(6),N(6),N(6)-trimethyl-L-lysine zwitterion.
4-trimethylammoniobutanal is used to produce 4-(trimethylammonio)butanoate [PMID 2925663, 8645224, 8786138, 10702312, 30914451].
3-hydroxy-N(6),N(6),N(6)-trimethyl-L-lysine zwitterion is used to produce 4-trimethylammoniobutanal, glycine zwitterion.
N(6),N(6),N(6)-trimethyl-L-lysine zwitterion is used to produce succinate(2-) [PMID 11431483, 15754339]; 3-hydroxy-N(6),N(6),N(6)-trimethyl-L-lysine zwitterion.
ALDH9A1 controls production of 4-(trimethylammonio)butanoate [PMID 2925663, 8645224, 8786138, 10702312, 30914451].
BBOX1 controls production of (R)-carnitine [PMID 9753662]; succinate(2-) [PMID 6497835, 9753662, 20599753].
SHMT1 controls production of 4-trimethylammoniobutanal [PMID 627563, 3110140, 6795186, 11802770]; glycine zwitterion [PMID 627563, 3110140, 6795186, 8505317, 9753690, 11802770].
TMLHE controls production of succinate(2-) [PMID 627563, 11431483, 11802770, 15754339]; 3-hydroxy-N(6),N(6),N(6)-trimethyl-L-lysine zwitterion [PMID 11431483].
4-(trimethylammonio)butanoate reacts with 2-oxoglutarate(2-) [PMID 6497835, 9753662, 20599753].
2-oxoglutarate(2-) reacts with N(6),N(6),N(6)-trimethyl-L-lysine zwitterion [PMID 11431483, 15754339].

Genes (4): ALDH9A1, BBOX1, SHMT1, TMLHE
Small molecules (8): (R)-carnitine; 2-oxoglutarate(2-); 3-hydroxy-N(6),N(6),N(6)-trimethyl-L-lysine zwitterion; 4-(trimethylammonio)butanoate; 4-trimethylammoniobutanal; N(6),N(6),N(6)-trimethyl-L-lysine zwitterion; glycine zwitterion; succinate(2-)

Pathway: L-carnitine biosynthesis